BORA (Homo sapiens): relations recorded in Comparative Toxicogenomics Database
Pathway Commons computed the links between genes from records about chemicals. Many just mean that two genes share a chemical or a treatment in the cited papers.

BORA has its expression controlled by CYP3A4 [PMID 33884520].
BORA is affected by (-)-epigallocatechin 3-gallate [PMID 22079256]; 5-aza-2'-deoxycytidine [PMID 23300844]; 5-fluorouracil [PMID 17374387]; Arsenic [PMID 25304211]; Dasatinib [PMID 20579391]; N(alpha)-methyl-L-tryptophan [PMID 31054353]; N-Nitrosopyrrolidine [PMID 32234424]; Resveratrol [PMID 19167446, 23557933]; Silver [PMID 26014281, 27131904]; acrolein [PMID 32699268]; aflatoxin B1 [PMID 20106945]; all-trans-retinoic acid [PMID 23724009, 33167477]; alpha-pinene [PMID 32699268]; amphotericin B [PMID 28534445]; azathioprine [PMID 22623647]; benzo[a]pyrene diol epoxide I [PMID 20018196, 20382639]; bis(2-chloroethyl) sulfide [PMID 25102026]; bisphenol A [PMID 25181051, 29275510]; caffeine [PMID 35688186]; cannabidiol [PMID 27918106]; cisplatin [PMID 23300844]; copper(II) sulfate [PMID 19549813]; coumestrol [PMID 19167446]; cyclosporin A [PMID 20106945, 27989131]; cytarabine [PMID 17374387].
BORA is affected by dicrotophos [PMID 28302478]; formaldehyde [PMID 20655997, 23416264]; hydroquinone [PMID 23416264]; hydroxyurea [PMID 17374387]; lead(0) [PMID 28903495]; ozone [PMID 32699268]; palbociclib [PMID 22869556]; paracetamol [PMID 22230336]; perfluorononanoic acid [PMID 32588087]; potassium chromate [PMID 22079256]; quercetin [PMID 21632981]; sodium arsenite [PMID 29301061]; sulforaphane [PMID 31838189]; sunitinib [PMID 31533062]; tert-butyl hydroperoxide [PMID 15336504]; valproic acid [PMID 23179753, 27188386, 28001369]; volatile organic compound [PMID 32699268]; vorinostat [PMID 27188386].